Organism: Synechococcus sp. (strain JA-2-3B'a(2-13)) (Cyanobacteria bacterium Yellowstone B-Prime)

Sub-pathway: (S)-lactate from pyruvate
Step 1 of 1: L-lactate dehydrogenase, gene ldh (CYB_2165), UniProt Q2JJQ1, EC 1.1.1.27
  (S)-lactate + NAD(+) = pyruvate + NADH + H(+) [RHEA:23444]
  Regulation: Allosterically activated by fructose 1,6-bisphosphate (FBP).
  Location: Cytoplasm
  Evidence for the pathway: by sequence model

Pathway: pyruvate fermentation to lactate (fermentation) in Synechococcus sp. (strain JA-2-3B'a(2-13)) (Cyanobacteria bacterium Yellowstone B-Prime).
